Reaction: diphosphate (MNXM11) + AMP (MNXM728294) + Asp-tRNA(Asn) (MNXM730169) = L-aspartate (MNXM1364497) + ATP (MNXM3) + tRNAAsn (MNXM90665)
Not balanced or not checked.

The same reaction in each source database:
- ModelSEED: ATP + L-Aspartate + tRNA(Asn) = PPi + AMP + Asp-tRNA(Asn)

Names: L-Aspartate:tRNAAsp ligase (AMP-forming); R03647; aspartate--trna(asn) ligase; aspartate--tRNA(Asn) ligase
EC numbers: 6.1.1.23 (aspartate--tRNA(Asn) ligase)
Source identifiers: ModelSEED rxn06433
MetaNetX MNXR153047
